L-histidine biosynthesis in Debaryomyces hansenii (strain ATCC 36239 / CBS 767 / BCRC 21394 / JCM 1990 / NBRC 0083 / IGC 2968) (Yeast) (Torulaspora hansenii)

Class: Amino-acid biosynthesis

Sub-pathway: L-histidine from 5-phospho-alpha-D-ribose 1-diphosphate
Step 1 of 9: ATP phosphoribosyltransferase, gene HIS1 (DEHA2D13772g), UniProt Q6BRU4, EC 2.4.2.17
  1-(5-phospho-beta-D-ribosyl)-ATP + diphosphate = 5-phospho-alpha-D-ribose 1-diphosphate + ATP [RHEA:18473]
  Location: Cytoplasm
Step 4 of 9: 1-(5-phosphoribosyl)-5-[(5-phosphoribosylamino)methylideneamino] imidazole-4-carboxamide isomerase, gene HIS6 (DEHA2C07568g), UniProt Q6BUV9, EC 5.3.1.16
  1-(5-phospho-beta-D-ribosyl)-5-[(5-phospho-beta-D-ribosylamino)methylideneamino]imidazole-4-carboxamide = 5-[(5-phospho-1-deoxy-D-ribulos-1-ylimino)methylamino]-1-(5-phospho-beta-D-ribosyl)imidazole-4-carboxamide [RHEA:15469]
  Location: Cytoplasm
